SFTPA2: innate immunity interactions
Curated in InnateDB. Organism: Homo sapiens.

LY96 physically interacts with SFTPA2 (physical interaction). coimmunoprecipitation, PMID 16754682
SFN physically interacts with SFTPA2 (physical interaction; SFTPA2 rna). solid phase assay, PMID 26001776
SFTPA2 physically interacts with TLR4 (physical interaction). coimmunoprecipitation, PMID 16754682
YWHAB physically interacts with SFTPA2 (physical interaction; SFTPA2 rna). solid phase assay, PMID 26001776
YWHAE physically interacts with SFTPA2 (physical interaction; SFTPA2 rna). solid phase assay, PMID 26001776
YWHAG physically interacts with SFTPA2 (physical interaction; SFTPA2 rna). solid phase assay, PMID 26001776
YWHAH physically interacts with SFTPA2 (physical interaction; SFTPA2 rna). solid phase assay, PMID 26001776
YWHAQ physically interacts with SFTPA2 (physical interaction; SFTPA2 rna). solid phase assay, PMID 26001776